Caption: A simplified biosynthetic pathway of testosterone in plants.
Paper: Plants are Capable of Synthesizing Animal Steroid Hormones. Danuše Tarkowská. Molecules. 2019 Jul;24(14):2585. PMC6680614, F4
Pathway figure: A simplified biosynthetic pathway of testosterone in plants
